EC 2.1.1.71: phosphatidyl-N-methylethanolamine N-methyltransferase (BRENDA)
Reaction: S-adenosyl-L-methionine + phosphatidyl-N-methylethanolamine = S-adenosyl-L-homocysteine + phosphatidyl-N-dimethylethanolamine
Class: Transferases > Transferring one-carbon groups > Methyltransferases
Synonyms: class I PLMT, methyltransferase II, PE N-MTase, PEMT-L, PEMT-S, phosphatidyl-N-methylethanolamine methyltransferase, phosphatidyl-N-monomethylethanolamine methyltransferase, phosphatidylethanolamine methyltransferase I, phosphatidylethanolamine N-methyltransferase, phosphatidylmonomethylethanolamine methyltransferase, phospholipid methyltransferase, phospholipid N-methyltransferase, PLMT
BRENDA pathways: phosphatidylethanolamine bioynthesis
KEGG pathways: Biosynthesis of secondary metabolites; Glycerophospholipid metabolism
MetaCyc pathways: phosphatidylcholine biosynthesis III; phosphatidylcholine biosynthesis IV; phosphatidylcholine biosynthesis V

Protein in Rattus norvegicus: rat [Roque 1995, Schneider 1979, Hirata 1978, Kanipes 1997]; rat; Sprague-Dawley [Iliskovic 1997]; white rats [Sastry 1981]
Substrates and products in Rattus norvegicus: S-adenosyl-L-methionine + phosphatidyl-N,N-dimethylethanolamine -> S-adenosyl-L-homocysteine + phosphatidylcholine [Roque 1995, Schneider 1979, Hirata 1978, Iliskovic 1997, Sastry 1981]; S-adenosyl-L-methionine + phosphatidylethanolamine -> S-adenosyl-L-homocysteine + phosphatidyl-N-monomethylethanolamine [Roque 1995, Schneider 1979]; 2 S-adenosyl-L-methionine + phosphatidyl-N-monomethylethanolamine -> S-adenosyl-L-homocysteine + phosphatidylcholine [Schneider 1979]; S-adenosyl-L-methionine + phosphatidyl-N-monomethylethanolamine -> S-adenosyl-L-homocysteine + phosphatidyl-N-dimethylethanolamine [Schneider 1979, Hirata 1978]; S-adenosyl-L-methionine + dipalmitoylphosphatidyl-N,N-dimethylethanolamine -> S-adenosyl-L-homocysteine + dipalmitoylphosphatidylcholine [Sastry 1981]; S-adenosyl-L-methionine + dipalmitoylphosphatidyl-N-methylethanolamine -> S-adenosyl-L-homocysteine + dipalmitoylphosphatidyl-N,N-dimethylethanolamine dipalmitoylphosphatidyl-N-methylethanolamine [Sastry 1981]
Inhibitors (-) in Rattus norvegicus: phosphatidylcholine (inhibits the incorporation of [3H]-methyl groups from S-adenosyl-L-methionine into phosphatidyl-N-monomethylethanolamine and phosphatidyl-N,N-dimethylethanolamine) [Schneider 1979]; S-adenosyl-L-homocysteine (competitive inhibition) [Schneider 1979]; Triton X-100 [Schneider 1979]; adriamycin (doxorubicin, antitumor drug) [Iliskovic 1997]
Ki in Rattus norvegicus: 0.0049 mM for S-adenosyl-L-homocysteine [Schneider 1979]; 0.0067 mM for S-adenosyl-L-homocysteine (inhibition of the last step in the synthesis of phosphatidylcholine) [Schneider 1979]
KM in Rattus norvegicus: 0.016 mM for S-adenosyl-L-methionine (substrate phosphatidyl-N,N-dimethylethanolamine) [Schneider 1979]; 0.022 mM for S-adenosyl-L-methionine [Schneider 1979]; 0.08 mM for phosphatidyl-N-monomethylethanolamine [Schneider 1979]; 0.067 mM for phosphatidyl-N-monomethylethanolamine [Sastry 1981]
Specific activity in Rattus norvegicus: 0.79 µmol/min/mg [Schneider 1979]
Localisation in Rattus norvegicus: membrane (synaptosomal plasma membrane) [Roque 1995]; microsome [Roque 1995, Schneider 1979, Hirata 1978, Sastry 1981]; cytoplasm [Schneider 1979]; membrane [Sastry 1981]; nucleus [Sastry 1981]
Source tissue in Rattus norvegicus: liver [Roque 1995, Schneider 1979, Hirata 1978, Kanipes 1997, Sastry 1981]; hepatocyte [Schneider 1979]; erythrocyte [Hirata 1978, Sastry 1981]; heart (sarcolemma, sarcolemmal vesicles) [Iliskovic 1997]; aorta [Sastry 1981]; brain (synaptosomes) [Sastry 1981]; pancreas (islet cells) [Sastry 1981]
pH optimum in Rattus norvegicus: 10 [Roque 1995, Hirata 1978, Sastry 1981]; 9.5 [Schneider 1979]
pH range in Rattus norvegicus: 5.5-9.5 [Schneider 1979]; 6.5-10.5 [Sastry 1981]
Storage in Rattus norvegicus: -70°C, not stable to freezing [Schneider 1979]; 2°C, loses 30% of its activity within 12 h [Schneider 1979]
Purification in Rattus norvegicus: partial [Schneider 1979]
Application in Rattus norvegicus: medicine (adriamycin, an effective anticancer chemotherapeutic agent depresses enzyme activity in vivo and in vitro) [Iliskovic 1997]

Protein in Saccharomyces cerevisiae: studied in [Gaynor 1990]; baker's yeast [Kanipes 1997]
Substrates and products in Saccharomyces cerevisiae: S-adenosyl-L-methionine + phosphatidyl-N,N-dimethylethanolamine -> S-adenosyl-L-homocysteine + phosphatidylcholine [Gaynor 1990]; S-adenosyl-L-methionine + phosphatidyl-N-monomethylethanolamine -> S-adenosyl-L-homocysteine + phosphatidyl-N-dimethylethanolamine [Gaynor 1990]
Metals and ions in Saccharomyces cerevisiae: Ca2+ (leads to a stimulation of activity) [Gaynor 1990]; Mg2+ (leads to a stimulation of activity) [Gaynor 1990]
Inhibitors (-) in Saccharomyces cerevisiae: HgCl2 [Gaynor 1990]; octyl glucoside [Gaynor 1990]; p-chloromercuriphenylsulfonic acid [Gaynor 1990]; S-adenosyl-L-homocysteine [Gaynor 1990]; sodium cholate [Gaynor 1990]; Triton X-100 [Gaynor 1990]
Ki in Saccharomyces cerevisiae: 0.054 mM for S-adenosyl-L-homocysteine (phosphatidyl-N-dimethylethanolamine as substrate, competitive inhibition) [Gaynor 1990]; 0.057 mM for S-adenosyl-L-homocysteine (phosphatidyl-N-monomethylethanolamine as substrate, competitive inhibition) [Gaynor 1990]; 0.12 mM for S-adenosyl-L-homocysteine (phosphatidyl-N-dimethylethanolamine as substrate, noncompetitive inhibition) [Gaynor 1990]; 0.32 mM for S-adenosyl-L-homocysteine (phosphatidyl-N-monomethylethanolamine as substrate, noncompetitive inhibition) [Gaynor 1990]
KM in Saccharomyces cerevisiae: 0.054 mM for phosphatidyl-N-monomethylethanolamine [Gaynor 1990]; 0.059 mM for phosphatidyl-N-dimethylethanolamine [Gaynor 1990]; 0.18 mM for phosphatidyl-N-dimethylethanolamine [Gaynor 1990]; 0.38 mM for phosphatidyl-N-monomethylethanolamine [Gaynor 1990]
Localisation in Saccharomyces cerevisiae: endoplasmic reticulum [Kanipes 1997]
Molecular weight in Saccharomyces cerevisiae: 23150 Da (predicted from amino acid sequence) [Kanipes 1997]
pH optimum in Saccharomyces cerevisiae: 7.5 [Gaynor 1990]
pH range in Saccharomyces cerevisiae: 6.5-9.5 [Gaynor 1990]
Temperature optimum in Saccharomyces cerevisiae: 40 °C [Gaynor 1990]
Thermal stability in Saccharomyces cerevisiae: 30 °C (unstable above) [Gaynor 1990]
Cloning in Saccharomyces cerevisiae: enzyme is encoded by PEM2/OPI3 gene, cloned by complementation [Gaynor 1990, Kanipes 1997]
Names used in Saccharomyces cerevisiae: class I PLMT [Kanipes 1997]

Protein in Bos taurus: bovine [Roque 1995, Hirata 1978, Kanipes 1997, Sastry 1981]
Substrates and products in Bos taurus: S-adenosyl-L-methionine + phosphatidyl-N,N-dimethylethanolamine -> S-adenosyl-L-homocysteine + phosphatidylcholine [Roque 1995, Hirata 1978, Sastry 1981]; S-adenosyl-L-methionine + phosphatidylethanolamine -> S-adenosyl-L-homocysteine + phosphatidyl-N-monomethylethanolamine [Roque 1995]; enzyme methylates only exogenously added mono-and dimethyl derivatives of phosphatidylethanolamine, but not phosphatidylethanolamine [Hirata 1978]; S-adenosyl-L-methionine + phosphatidyl-N-monomethylethanolamine -> S-adenosyl-L-homocysteine + phosphatidyl-N-dimethylethanolamine [Hirata 1978]
Metals and ions in Bos taurus: Mg2+ (requires magnesium ions for full activity) [Roque 1995]
KM in Bos taurus: 0.037 mM for S-adenosyl-L-methionine (pH 8.5) [Roque 1995]; 0.038 mM for S-adenosyl-L-methionine (pH 10.0) [Roque 1995]; 0.1 mM for S-adenosyl-L-methionine [Hirata 1978, Sastry 1981]
Localisation in Bos taurus: cytosol [Roque 1995]; microsome [Roque 1995, Hirata 1978, Sastry 1981]; mitochondrion [Roque 1995, Hirata 1978, Sastry 1981]
Source tissue in Bos taurus: eye [Roque 1995]; retina (rod outer segments) [Roque 1995]; adrenal medulla [Hirata 1978, Sastry 1981]; erythrocyte (present in red blood cells on the interior side of the membrane) [Hirata 1978]; erythrocyte [Sastry 1981]
pH optimum in Bos taurus: 8.5 (low substrate concentrations about 0.01 M S-adenosyl-L-methionine) [Roque 1995]; 10 (high substrate concentrations about 0.2 M S-adenosyl-L-methionine) [Roque 1995]; 10 [Hirata 1978, Sastry 1981]
pH range in Bos taurus: 7-11 [Roque 1995]
Names used in Bos taurus: PE N-MTase [Roque 1995]

Protein in Homo sapiens: studied in [Guan 1999, Morita 2010]; human [Sastry 1981]
Substrates and products in Homo sapiens: S-adenosyl-L-methionine + phosphatidyl-N-methylethanolamine -> S-adenosyl-L-homocysteine + phosphatidyl-N,N-dimethylethanolamine [Morita 2010]
Specific activity in Homo sapiens: activity of PEMT-S is much higher than of its isoform PEMT-L [Morita 2010]
Function in Homo sapiens: metabolism (PEMT-L and PEMT-S expression increase the cellular phosphatidylcholine content, whereas the phosphatidylethanolamine content is decreased by PEMT-S expression, but is hardly affected by PEMT-L expression. The cellular content of phosphatidylserine is also reduced by the expression of PEMT-L or PEMT-S) [Morita 2010]; physiological function (PEMT-L and PEMT-S expression promote the proliferation of HEK-293 cells) [Morita 2010]
Expression in Homo sapiens: down-regulated (the expression level of PEMT-L is 4.4fold higher than that of PEMT-S) [Morita 2010]; up-regulated (the expression level of PEMT-L is 4.4fold higher than that of PEMT-S) [Morita 2010]
Localisation in Homo sapiens: endoplasmic reticulum [Morita 2010]
Source tissue in Homo sapiens: placenta (microvilli) [Sastry 1981]
Post-translational modification in Homo sapiens: glycoprotein (N-glycosylated with high-mannose oligosaccharides) [Morita 2010]
Molecular weight in Homo sapiens: 19000 Da (SDS-PAGE, PEMT-S) [Morita 2010]; 26000 Da (SDS-PAGE, PEMT-L) [Morita 2010]
pH optimum in Homo sapiens: 7.4 (assay at) [Morita 2010]
Temperature optimum in Homo sapiens: 37 °C (assay at) [Morita 2010]
Cloning in Homo sapiens: stably expressed in human embryonic kidney-293 cells [Morita 2010]
Names used in Homo sapiens: PEMT-L (longer isoform of PEMT) [Morita 2010]; PEMT-S (shorter isoform of PEMT) [Morita 2010]; phosphatidylethanolamine N-methyltransferase [Morita 2010]

Protein in Arabidopsis thaliana: PLMT (Q9SAH5) [Keogh 2009]
Substrates and products in Arabidopsis thaliana: 2 S-adenosyl-L-methionine + phosphatidyl-N-monomethylethanolamine -> S-adenosyl-L-homocysteine + phosphatidylcholine [Keogh 2009]; cannot utilize phosphatidyl-N-ethanolamine as a substrate [Keogh 2009]; S-adenosyl-L-methionine + phosphatidyl-N,N-dimethylethanolamine -> S-adenosyl-L-homocysteine + phosphatidylcholine [Keogh 2009]
Function in Arabidopsis thaliana: physiological function (although the accumulation of the PLMT substrates phosphatidyl-N-monomethylethanolamine and phosphatidyl-N,N-dimethylethanolamine is considerably elevated in the plmt knock-out line, phosphatidylcholine levels remain normal, and no obvious differences are observed in plant morphology or development under standard growth conditions) [Keogh 2009]
Localisation in Arabidopsis thaliana: microsome [Keogh 2009]
Cloning in Arabidopsis thaliana: expressed in Saccharomyces cerevisiae [Keogh 2009]
Names used in Arabidopsis thaliana: phospholipid N-methyltransferase [Keogh 2009]; PLMT [Keogh 2009]

Protein in Glycine max: PLMT (C3VD33) [Keogh 2009]
Substrates and products in Glycine max: 2 S-adenosyl-L-methionine + phosphatidyl-N-monomethylethanolamine -> S-adenosyl-L-homocysteine + phosphatidylcholine [Keogh 2009]; cannot utilize phosphatidyl-N-ethanolamine as a substrate [Keogh 2009]; S-adenosyl-L-methionine + phosphatidyl-N,N-dimethylethanolamine -> S-adenosyl-L-homocysteine + phosphatidylcholine [Keogh 2009]
Localisation in Glycine max: microsome [Keogh 2009]
Cloning in Glycine max: expressed in Saccharomyces cerevisiae [Keogh 2009]
Names used in Glycine max: phospholipid N-methyltransferase [Keogh 2009]; PLMT [Keogh 2009]

Protein in Rattus norvegicus Wistar: studied in [Schneider 1979]
Substrates and products in Rattus norvegicus Wistar: 2 S-adenosyl-L-methionine + phosphatidyl-N-monomethylethanolamine -> S-adenosyl-L-homocysteine + phosphatidylcholine [Schneider 1979]; S-adenosyl-L-methionine + phosphatidyl-N,N-dimethylethanolamine -> S-adenosyl-L-homocysteine + phosphatidylcholine [Schneider 1979]; S-adenosyl-L-methionine + phosphatidyl-N-monomethylethanolamine -> S-adenosyl-L-homocysteine + phosphatidyl-N-dimethylethanolamine [Schneider 1979]; S-adenosyl-L-methionine + phosphatidylethanolamine -> S-adenosyl-L-homocysteine + phosphatidyl-N-monomethylethanolamine [Schneider 1979]

Protein in Mus musculus: mouse [Kanipes 1997]; studied in [Tanaka 1990]
Source tissue in Mus musculus: liver [Kanipes 1997, Tanaka 1990]
Organism in Mus musculus: mouse [Tanaka 1990]

Protein in Schizosaccharomyces pombe: fission yeast [Kanipes 1997]
Localisation in Schizosaccharomyces pombe: endoplasmic reticulum [Kanipes 1997]
Names used in Schizosaccharomyces pombe: class I PLMT [Kanipes 1997]

Protein in Oryctolagus cuniculus: rabbit [Pilarska 1987]
Localisation in Oryctolagus cuniculus: sarcoplasmic reticulum (localized mainly in the extracytoplasmic luminal part of the membrane) [Pilarska 1987]
Source tissue in Oryctolagus cuniculus: muscle (skeletal muscle) [Pilarska 1987]

Protein in Neurospora crassa: studied in [Hirata 1978, Sastry 1981]
Localisation in Neurospora crassa: microsome [Hirata 1978, Sastry 1981]

Protein in Rattus norvegicus Sprague-Dawley: Sprague-Dawley [Iliskovic 1997]
Substrates and products in Rattus norvegicus Sprague-Dawley: S-adenosyl-L-methionine + phosphatidyl-N,N-dimethylethanolamine -> S-adenosyl-L-homocysteine + phosphatidylcholine [Iliskovic 1997]

References:
[Gaynor 1990] Gaynor, P.M.; Carman, G.M. Phosphatidylethanolamine methyltransferase and phospholipid methyltransferase activities from Saccharomyces cerevisiae. Enzymological and kinetic properties (1990), Biochim. Biophys. Acta, 1045, 156-163.
[Guan 1999] Guan, Z.Z.; Wang, Y.N.; Xiao, K.Q.; Hu, P.S.; Liu, J.L. Activity of phosphatidylethanolamine-N-methyltransferase in brain affected by Alzheimer's disease (1999), Neurochem. Int., 34, 41-47.
[Roque 1995] Roque, M.E.; Giusto, N.M. Phosphatidylethanolamine N-methyltransferase activity in isolated rod outer segments from bovine retina (1995), Exp. Eye Res., 60, 631-643.
[Schneider 1979] Schneider, W.J.; Vance, D.E. Conversion of phosphatidylethanolamine to phosphatidylcholine in rat liver. Partial purification and characterization of the enzymatic activities (1979), J. Biol. Chem., 254, 3886-3891.
[Hirata 1978] Hirata, F.; Viveros, O.H.; Diliberto, E.J.; Axelrod, J. Identification and properties of two methyltransferases in conversion of phosphatidylethanolamine to phosphatidylcholine (1978), Proc. Natl. Acad. Sci. USA, 75, 1718-1721.
[Kanipes 1997] Kanipes, M.I.; Henry, S.A. The phospholipid methyltransferases in yeast (1997), Biochim. Biophys. Acta, 1348, 134-141.
[Iliskovic 1997] Iliskovic, N.; Panagia, V.; Slezak, J.; Kumar, D.; Li, T.; Singal, P.K. Adriamycin depresses in vivo and in vitro phosphatidylethanolamine N-methylation in rat heart sarcolemma (1997), Mol. Cell. Biochem., 176, 235-240.
[Sastry 1981] Sastry, B.V.R.; Statham, C.N.; Axelrod, J.; Hirata, F. Evidence for two methyltransferase involved in the conversion of phosphatidylethanolamine to phosphatidylcholine in the rat liver (1981), Arch. Biochem. Biophys., 211, 762-773.
[Tanaka 1990] Tanaka, Y.; Amano, F.; Maeda, M.; Nishijima, M.; Akamatsu, Y. Purification and properties of phosphatidyl-N-monomethylethanolamine N-methyltransferase, the enzyme catalyzing the second and the third steps in the phosphatidylethanolamine N-methyltransferase system, from mouse liver microsomes (1990), Jpn. J. Med. Sci. Biol., 43, 59-73.
[Pilarska 1987] Pilarska, M.; Pikula, S.; Szymanska, G.; Sarzala, M.G. Properties and topology of enzymes methylating phosphatidylethanolamine to phosphatidylcholine in sarcoplasmic reticulum (1987), Int. J. Biochem., 19, 705-711.
[Keogh 2009] Keogh, M.R.; Courtney, P.D.; Kinney, A.J.; Dewey, R.E. Functional characterization of phospholipid N-methyltransferases from Arabidopsis and soybean (2009), J. Biol. Chem., 284, 15439-15447.
[Morita 2010] Morita, S.Y.; Takeuchi, A.; Kitagawa, S. Functional analysis of two isoforms of phosphatidylethanolamine N-methyltransferase (2010), Biochem. J., 432, 387-398.